NorR regulon
Aeromonas salmonicida subsp. salmonicida A449, RegPrecise 3

Biological process: Nitrosative stress response
Effector: Nitric oxide
Regulator family: Fis
Regulator locus tag: ASA_4273
Regulog: NorR - Psychromonadaceae/Aeromonadales
Regulator type: Transcription factor
Regulation mode: activator (repressor)
Size: 4 genes in 2 operons
Method: comparative genomics reconstruction; positions are relative to the first gene's start codon

Regulated operons:
Operon norV-norW-tehB
  Sites: AATTGTCCAAATGACAGTG at -168 (score 5.2); CTTTGTGTTTTTGACTATG at -148 (score 4.8); AGTTGTCTAAATGACAATG at -123 (score 5.5)
  norV (ASA_4272): Anaerobic nitric oxide reductase flavorubredoxin
  norW (ASA_4271): Nitric oxide reductase FlRd-NAD(+) reductase (EC 1.18.1.-)
  tehB (ASA_4270): tellurite resistance protein
Operon norR
  Sites: CATTGTCATTTAGACAACT at -67 (score 5.5); CATAGTCAAAAACACAAAG at -42 (score 4.8); CACTGTCATTTGGACAATT at -22 (score 5.2)
  norR (ASA_4273): anaerobic nitric oxide reductase transcription regulator, Fis family
